A human disease entry

Genes
(BRYLIB1) H3-3A (H3.3 histone A)
(BRYLIB2) H3-3B (H3.3 histone B)

Networks
Epigenetic regulation by Polycomb complexes (nt06523)

Name of this disease: Bryant-Li-Bhoj neurodevelopmental syndrome
KEGG disease H02617
Category: Congenital malformation

Bryant-Li-Bhoj neurodevelopmental syndrome (BRYLIB) is characterized by global developmental delay, short stature, failure to thrive, dysmorphic facial features, structural brain abnormalities, hypotonia, and visual impairment. De novo germline missense mutations in H3-3A and H3-3B have been reported in patients. Both H3-3A and H3-3B encode H3.3, the histone H3 variant. H3.3 is important in chromatin compaction, early embryonic development, and lineage commitment.

Classification
Human diseases in ICD-11 classification > 20 Developmental anomalies > LD90  Conditions with disorders of intellectual development as a relevant clinical feature
Pathway-based classification of diseases > Cellular process > nt06523  Epigenetic regulation by Polycomb complexes

Cross-references
ICD-11: LD90.Y
OMIM: 619720 619721

References
Bryant L et al. Histone H3.3 beyond cancer: Germline mutations in Histone 3 Family 3A and 3B cause a previously unidentified neurodegenerative disorder in 46 patients. Sci Adv 6:6/49/eabc9207 (2020) doi:10.1126/sciadv.abc9207
Okur V et al. De novo variants in H3-3A and H3-3B are associated with neurodevelopmental delay, dysmorphic features, and structural brain abnormalities. NPJ Genom Med 6:104 (2021) doi:10.1038/s41525-021-00268-8
